# Targets of HAC1

Organism: Saccharomyces cerevisiae S288C
Source: Saccharomyces Genome Database

Targets (14):
- LDB17 (YDL146W), Ldb17p: chromatin immunoprecipitation-chip
- ERJ5 (YFR041C), Erj5p: chromatin immunoprecipitation-chip
- KEG1 (YFR042W), Keg1p: chromatin immunoprecipitation-chip
- AIM17 (YHL021C), Aim17p: microarray RNA expression level
- KAR2 (YJL034W), Hsp70 family ATPase KAR2: chromatin immunoprecipitation-chip
- TAD2 (YJL035C), tRNA(adenine34) deaminase: chromatin immunoprecipitation-chip
- HXT9 (YJL219W), hexose transporter HXT9: microarray RNA expression level
- FRE1 (YLR214W), ferric/cupric-chelate reductase: microarray RNA expression level
- GAS5 (YOL030W), 1,3-beta-glucanosyltransferase: chromatin immunoprecipitation-chip
- SIL1 (YOL031C), Sil1p: chromatin immunoprecipitation-chip
- VPS17 (YOR132W), retromer subunit VPS17: microarray RNA expression level
- MTR10 (YOR160W), mRNA transport regulator MTR10: microarray RNA expression level
- FIT2 (YOR382W), Fit2p: microarray RNA expression level
- FIT3 (YOR383C), Fit3p: microarray RNA expression level

Regulator gene: YFL031W, transcription factor HAC1
